Ligand: F5
Organism: Homo sapiens
Protein name: Coagulation factor V

Receptors in cell-cell communication lists:
1. PROC (Vitamin K-dependent protein C): listed by NicheNet v2